Polyunsaturated fatty acid biosynthesis in Trypanosoma cruzi (strain CL Brener)

Class: Lipid metabolism

Member: Fatty acid elongase 5, gene ELO5, UniProt Q4D321, EC 2.3.1.-
  an acyl-CoA + malonyl-CoA + H(+) => a 3-oxoacyl-CoA + CO2 + CoA [RHEA:50252]
  Location: Endoplasmic reticulum membrane; Multi-pass membrane protein
  Function: Involved in the synthesis of fatty acids (PubMed:17222186). Elongates C20 polyunsaturated fatty acids (PUFAs) with a preference for n-6 PUFAs (PubMed:17222186).
  Evidence for the pathway: curator inference
